2-Hydroxydicarboxylic acid
KEGG compound C03668

[Properties]
Formula: C3H4O5(CH2)n

[Cross-references]
PubChem: 6446
ChEBI: 50263
